Pathway figure: Multiple regulatory pathways for N-WASP and WAVE2 activation
Paper: The WASP and WAVE family proteins. Shusaku Kurisu, et al. Genome Biol. 2009;10(6):226-226. PMC2718491, F3
Candidate Homo sapiens genes, from OCR of the figure and alias matching: CDC42, SRA1, ABI2, ABI3, ABI1, SHD
Candidate Mus musculus genes, from OCR of the figure and alias matching: Sh3, Cdc42, Sra1, Abi2, Abi3, Abi1, Shd

Caption: Multiple regulatory pathways for N-WASP and WAVE2 activation. (a) N-WASP is autoinhibited in a basal state through the interaction between the GBD/CRIB domain and the VCA region. PIP2 and GTP-loaded Cdc42 bind to the B and GBD/CRIB domains, respectively, resulting in synergistic activation of N-WASP. Binding of SH3 domains to N-WASP can independently compete with the autoinhibitory interaction, and thus can activate N-WASP. SH3-domain-containing proteins that interact and potentially activate N-WASP include cortactin, WISH, Nck, Grb2, Crk, FBP17, CIP4, Toca1, Abi1, endophilin A, and sorting nexin 9 (not all shown on the diagram). Concurrently, the BAR-domain superfamily proteins bend the membrane. (b) WAVE proteins exist in cells as a heteropentameric protein complex as indicated. WAVE2 has been shown to translocate to the membrane via interactions with phosphatidylinositol-(3,4,5)-triphosphate (PIP3) and IRSp53. The affinity of WAVE2 for IRSp53 is enhanced when GTP-loaded Rac binds to the RCB/MIM domain of IRSp53. IRSp53 is also able to enhance the ability of WAVE2 to stimulate Arp2/3-mediated actin polymerization []. This pathway via IRSp53 is an indirect activation by Rac, as it is suggested that Rac can activate the WAVE complex through direct interaction with Sra1. The direct pathway was shown in a recent paper but needs more experimental evidence to be widely accepted (hence marked by a question mark in the figure).
